potassium bromate
Mus musculus, Comparative Toxicogenomics Database, MeSH C019536

Potassium bromate affects the expression of mRNA:
- Akr1b10, Areg, Blnk, Bmf, Cyp2d22, Dusp2, Egr4, Fgl2, Gsta5, Hp, Ikzf2, Il18r1, Klf15, Prg4, Ptpn22, Robo3, Slco2b1 (PMID 27082013)

Potassium bromate results in increased expression of mRNA:
- Il1b, Il6, Ptgs2, Tnf (PMID 26296324)
- Mt1, Mt2 (PMID 27074584)
- Srxn1 (PMID 22003191)

Potassium bromate results in increased mutagenesis of gene:
- Hprt1, Tk1 (PMID 19853637)

Potassium bromate results in decreased activity of protein:
- Cat (PMID 27074584)

Potassium bromate results in increased activity of protein:
- Cat (PMID 26296324)

Interactions in context:
- [potassium bromate co-treated with bisphenol A] affects the expression of AGTR2 mRNA (PMID 27082013)
- [XRCC6 gene mutant form results in increased susceptibility to potassium bromate] affects the reaction [[potassium bromate co-treated with bisphenol A] affects the expression of AGTR2 mRNA] (PMID 27082013)
- [potassium bromate co-treated with bisphenol A] affects the expression of AKR1B10 mRNA (PMID 27082013)
- [XRCC6 gene mutant form results in increased susceptibility to potassium bromate] affects the reaction [potassium bromate affects the expression of AKR1B10 mRNA] (PMID 27082013)
- [XRCC6 gene mutant form results in increased susceptibility to potassium bromate] affects the reaction [[potassium bromate co-treated with bisphenol A] affects the expression of AKR1B10 mRNA] (PMID 27082013)
- [potassium bromate co-treated with bisphenol A] affects the expression of AREG mRNA (PMID 27082013)
- [XRCC6 gene mutant form results in increased susceptibility to potassium bromate] affects the reaction [potassium bromate affects the expression of AREG mRNA] (PMID 27082013)
- [XRCC6 gene mutant form results in increased susceptibility to potassium bromate] affects the reaction [[potassium bromate co-treated with bisphenol A] affects the expression of AREG mRNA] (PMID 27082013)
- [potassium bromate co-treated with bisphenol A] affects the expression of ATF3 mRNA (PMID 27082013)
- [XRCC6 gene mutant form results in increased susceptibility to potassium bromate] affects the reaction [[potassium bromate co-treated with bisphenol A] affects the expression of ATF3 mRNA] (PMID 27082013)
- [XRCC6 gene mutant form results in increased susceptibility to potassium bromate] affects the reaction [potassium bromate affects the expression of BLNK mRNA] (PMID 27082013)
- [XRCC6 gene mutant form results in increased susceptibility to potassium bromate] affects the reaction [potassium bromate affects the expression of BMF mRNA] (PMID 27082013)
- [potassium bromate co-treated with bisphenol A] affects the expression of CAR6 mRNA (PMID 27082013)
- [XRCC6 gene mutant form results in increased susceptibility to potassium bromate] affects the reaction [bisphenol A affects the expression of CAR6 mRNA] (PMID 27082013)
- [XRCC6 gene mutant form results in increased susceptibility to potassium bromate] affects the reaction [[potassium bromate co-treated with bisphenol A] affects the expression of CAR6 mRNA] (PMID 27082013)
- vanillin inhibits the reaction [potassium bromate results in increased activity of CAT protein] (PMID 26296324)
- [XRCC6 gene mutant form results in increased susceptibility to potassium bromate] affects the reaction [bisphenol A affects the expression of CCL20 mRNA] (PMID 27082013)
- [XRCC6 gene mutant form results in increased susceptibility to potassium bromate] affects the reaction [bisphenol A affects the expression of CXCL3 mRNA] (PMID 27082013)
- [potassium bromate co-treated with bisphenol A] affects the expression of CYP2D22 mRNA (PMID 27082013)
- [XRCC6 gene mutant form results in increased susceptibility to potassium bromate] affects the reaction [potassium bromate affects the expression of CYP2D22 mRNA] (PMID 27082013)
- [XRCC6 gene mutant form results in increased susceptibility to potassium bromate] affects the reaction [[potassium bromate co-treated with bisphenol A] affects the expression of CYP2D22 mRNA] (PMID 27082013)
- [potassium bromate co-treated with bisphenol A] affects the expression of DIO3 mRNA (PMID 27082013)
- [XRCC6 gene mutant form results in increased susceptibility to potassium bromate] affects the reaction [[potassium bromate co-treated with bisphenol A] affects the expression of DIO3 mRNA] (PMID 27082013)
- [XRCC6 gene mutant form results in increased susceptibility to potassium bromate] affects the reaction [bisphenol A affects the expression of DSC1 mRNA] (PMID 27082013)
- [XRCC6 gene mutant form results in increased susceptibility to potassium bromate] affects the reaction [potassium bromate affects the expression of DUSP2 mRNA] (PMID 27082013)
- [XRCC6 gene mutant form results in increased susceptibility to potassium bromate] affects the reaction [bisphenol A affects the expression of EGR4 mRNA] (PMID 27082013)
- [XRCC6 gene mutant form results in increased susceptibility to potassium bromate] affects the reaction [potassium bromate affects the expression of EGR4 mRNA] (PMID 27082013)
- [XRCC6 gene mutant form results in increased susceptibility to potassium bromate] affects the reaction [potassium bromate affects the expression of FGL2 mRNA] (PMID 27082013)
- [XRCC6 gene mutant form results in increased susceptibility to potassium bromate] affects the reaction [bisphenol A affects the expression of FRY mRNA] (PMID 27082013)
- [potassium bromate co-treated with bisphenol A] affects the expression of FZD2 mRNA (PMID 27082013)
- [XRCC6 gene mutant form results in increased susceptibility to potassium bromate] affects the reaction [[potassium bromate co-treated with bisphenol A] affects the expression of FZD2 mRNA] (PMID 27082013)
- [potassium bromate co-treated with bisphenol A] affects the expression of GSTA5 mRNA (PMID 27082013)
- [XRCC6 gene mutant form results in increased susceptibility to potassium bromate] affects the reaction [potassium bromate affects the expression of GSTA5 mRNA] (PMID 27082013)
- [XRCC6 gene mutant form results in increased susceptibility to potassium bromate] affects the reaction [[potassium bromate co-treated with bisphenol A] affects the expression of GSTA5 mRNA] (PMID 27082013)
- bisphenol A inhibits the reaction [[XRCC6 gene mutant form results in increased susceptibility to potassium bromate] which results in increased expression of H2AX protein] (PMID 25693136)
- [XRCC6 gene mutant form results in increased susceptibility to potassium bromate] which results in increased expression of H2AX protein (PMID 25693136)
- [XRCC6 gene mutant form results in increased susceptibility to potassium bromate] affects the reaction [bisphenol A affects the expression of HCAR2 mRNA] (PMID 27082013)
- [potassium bromate co-treated with bisphenol A] affects the expression of HP mRNA (PMID 27082013)
- [XRCC6 gene mutant form results in increased susceptibility to potassium bromate] affects the reaction [potassium bromate affects the expression of HP mRNA] (PMID 27082013)
- [XRCC6 gene mutant form results in increased susceptibility to potassium bromate] affects the reaction [[potassium bromate co-treated with bisphenol A] affects the expression of HP mRNA] (PMID 27082013)
- [XRCC6 gene mutant form results in increased susceptibility to potassium bromate] affects the reaction [bisphenol A affects the expression of HPGD mRNA] (PMID 27082013)
- [XRCC6 gene mutant form results in increased susceptibility to potassium bromate] affects the reaction [potassium bromate affects the expression of IKZF2 mRNA] (PMID 27082013)
- [potassium bromate co-treated with bisphenol A] affects the expression of IL18R1 mRNA (PMID 27082013)
- [XRCC6 gene mutant form results in increased susceptibility to potassium bromate] affects the reaction [potassium bromate affects the expression of IL18R1 mRNA] (PMID 27082013)
- [XRCC6 gene mutant form results in increased susceptibility to potassium bromate] affects the reaction [[potassium bromate co-treated with bisphenol A] affects the expression of IL18R1 mRNA] (PMID 27082013)
- vanillin inhibits the reaction [potassium bromate results in increased expression of IL1B mRNA] (PMID 26296324)
- vanillin inhibits the reaction [potassium bromate results in increased expression of IL6 mRNA] (PMID 26296324)
- [potassium bromate co-treated with bisphenol A] affects the expression of KAT2B mRNA (PMID 27082013)
- [XRCC6 gene mutant form results in increased susceptibility to potassium bromate] affects the reaction [[potassium bromate co-treated with bisphenol A] affects the expression of KAT2B mRNA] (PMID 27082013)
- [XRCC6 gene mutant form results in increased susceptibility to potassium bromate] affects the reaction [potassium bromate affects the expression of KLF15 mRNA] (PMID 27082013)
- [XRCC6 gene mutant form results in increased susceptibility to potassium bromate] affects the reaction [bisphenol A affects the expression of LCN2 mRNA] (PMID 27082013)
- [XRCC6 gene mutant form results in increased susceptibility to potassium bromate] affects the reaction [bisphenol A affects the expression of LGALS12 mRNA] (PMID 27082013)
- [potassium bromate co-treated with bisphenol A] affects the expression of MMP15 mRNA (PMID 27082013)
- [XRCC6 gene mutant form results in increased susceptibility to potassium bromate] affects the reaction [[potassium bromate co-treated with bisphenol A] affects the expression of MMP15 mRNA] (PMID 27082013)
- vanillin inhibits the reaction [potassium bromate results in increased expression of MT1 mRNA] (PMID 27074584)
- vanillin inhibits the reaction [potassium bromate results in increased expression of MT2 mRNA] (PMID 27074584)
- [XRCC6 gene mutant form results in increased susceptibility to potassium bromate] affects the reaction [bisphenol A affects the expression of MYH1 mRNA] (PMID 27082013)
- [XRCC6 gene mutant form results in increased susceptibility to potassium bromate] affects the reaction [bisphenol A affects the expression of MYH2 mRNA] (PMID 27082013)
- [XRCC6 gene mutant form results in increased susceptibility to potassium bromate] affects the reaction [bisphenol A affects the expression of NEBL mRNA] (PMID 27082013)
- [XRCC6 gene mutant form results in increased susceptibility to potassium bromate] affects the reaction [bisphenol A affects the expression of NPR3 mRNA] (PMID 27082013)
- OGG1 gene mutant form results in decreased susceptibility to potassium bromate (PMID 25693136)
- [XRCC6 gene mutant form results in increased susceptibility to potassium bromate] affects the reaction [bisphenol A affects the expression of OSTN mRNA] (PMID 27082013)
- [XRCC6 gene mutant form results in increased susceptibility to potassium bromate] affects the reaction [bisphenol A affects the expression of PLCH2 mRNA] (PMID 27082013)
- [potassium bromate co-treated with bisphenol A] affects the expression of PRG4 mRNA (PMID 27082013)
- [XRCC6 gene mutant form results in increased susceptibility to potassium bromate] affects the reaction [potassium bromate affects the expression of PRG4 mRNA] (PMID 27082013)
- [XRCC6 gene mutant form results in increased susceptibility to potassium bromate] affects the reaction [[potassium bromate co-treated with bisphenol A] affects the expression of PRG4 mRNA] (PMID 27082013)
- [potassium bromate co-treated with bisphenol A] affects the expression of PTGS2 mRNA (PMID 27082013)
- vanillin inhibits the reaction [potassium bromate results in increased expression of PTGS2 mRNA] (PMID 26296324)
- [XRCC6 gene mutant form results in increased susceptibility to potassium bromate] affects the reaction [[potassium bromate co-treated with bisphenol A] affects the expression of PTGS2 mRNA] (PMID 27082013)
- [XRCC6 gene mutant form results in increased susceptibility to potassium bromate] affects the reaction [potassium bromate affects the expression of PTPN22 mRNA] (PMID 27082013)
- [potassium bromate co-treated with bisphenol A] affects the expression of ROBO3 mRNA (PMID 27082013)
- [XRCC6 gene mutant form results in increased susceptibility to potassium bromate] affects the reaction [potassium bromate affects the expression of ROBO3 mRNA] (PMID 27082013)
- [XRCC6 gene mutant form results in increased susceptibility to potassium bromate] affects the reaction [[potassium bromate co-treated with bisphenol A] affects the expression of ROBO3 mRNA] (PMID 27082013)
- [XRCC6 gene mutant form results in increased susceptibility to potassium bromate] affects the reaction [bisphenol A affects the expression of SAA3 mRNA] (PMID 27082013)
- [XRCC6 gene mutant form results in increased susceptibility to potassium bromate] affects the reaction [bisphenol A affects the expression of SLC26A7 mRNA] (PMID 27082013)
- [potassium bromate co-treated with bisphenol A] affects the expression of SLCO2B1 mRNA (PMID 27082013)
- [XRCC6 gene mutant form results in increased susceptibility to potassium bromate] affects the reaction [potassium bromate affects the expression of SLCO2B1 mRNA] (PMID 27082013)
- [XRCC6 gene mutant form results in increased susceptibility to potassium bromate] affects the reaction [[potassium bromate co-treated with bisphenol A] affects the expression of SLCO2B1 mRNA] (PMID 27082013)
- vanillin inhibits the reaction [potassium bromate results in increased expression of TNF mRNA] (PMID 26296324)
- [potassium bromate co-treated with bisphenol A] affects the expression of TNS1 mRNA (PMID 27082013)
- [XRCC6 gene mutant form results in increased susceptibility to potassium bromate] affects the reaction [[potassium bromate co-treated with bisphenol A] affects the expression of TNS1 mRNA] (PMID 27082013)
- [potassium bromate co-treated with bisphenol A] affects the expression of VIT mRNA (PMID 27082013)
- [XRCC6 gene mutant form results in increased susceptibility to potassium bromate] affects the reaction [potassium bromate affects the expression of VIT mRNA] (PMID 27082013)
- [XRCC6 gene mutant form results in increased susceptibility to potassium bromate] affects the reaction [bisphenol A affects the expression of WFDC17 mRNA] (PMID 27082013)
- XRCC6 gene mutant form results in increased susceptibility to potassium bromate (PMID 25693136, 27082013)

Effects on cell and tissue processes:
- bisphenol A inhibits the reaction [[XRCC6 gene mutant form results in increased susceptibility to potassium bromate] which results in increased cell death], in Embryo, Mammalian, Fibroblasts (PMID 25693136)
- [XRCC6 gene mutant form results in increased susceptibility to potassium bromate] which results in increased cell death, in Embryo, Mammalian, Fibroblasts (PMID 25693136)
- potassium bromate affects creatinine metabolic process, in Plasma (PMID 27074584)
- potassium bromate affects creatinine metabolic process, in Urine (PMID 27074584)
- vanillin inhibits the reaction [potassium bromate affects creatinine metabolic process], in Plasma (PMID 27074584)
- vanillin inhibits the reaction [potassium bromate affects creatinine metabolic process], in Urine (PMID 27074584)
- potassium bromate results in increased DNA modification, in Germ Cells (PMID 36464114)
- [potassium bromate results in increased DNA modification] which results in increased abundance of 8-Hydroxy-2'-Deoxyguanosine, in Germ Cells (PMID 36464114)
- potassium bromate results in decreased glutathione biosynthetic process, in Kidney (PMID 27074584)
- potassium bromate results in increased glutathione metabolic process, in Liver (PMID 26296324)
- [potassium bromate results in increased glutathione metabolic process] which results in decreased abundance of Glutathione, in Liver (PMID 26296324)
- vanillin inhibits the reaction [potassium bromate results in increased glutathione metabolic process], in Liver (PMID 26296324)
- vanillin inhibits the reaction [[potassium bromate results in increased glutathione metabolic process] which results in decreased abundance of Glutathione], in Liver (PMID 26296324)
- potassium bromate results in increased glutathione peroxidase activity, in Kidney (PMID 27074584)
- vanillin inhibits the reaction [potassium bromate results in increased glutathione peroxidase activity], in Kidney (PMID 27074584)
- potassium bromate results in increased hydrogen peroxide biosynthetic process, in Kidney (PMID 27074584)
- vanillin inhibits the reaction [potassium bromate results in increased hydrogen peroxide biosynthetic process], in Kidney (PMID 27074584)
- potassium bromate results in decreased lactate dehydrogenase activity, in Kidney (PMID 27074584)
- potassium bromate results in increased lactate dehydrogenase activity, in Plasma (PMID 27074584)
- vanillin inhibits the reaction [potassium bromate results in decreased lactate dehydrogenase activity], in Kidney (PMID 27074584)
- vanillin inhibits the reaction [potassium bromate results in increased lactate dehydrogenase activity], in Plasma (PMID 27074584)
- potassium bromate results in increased leukocyte chemotaxis involved in inflammatory response, in Liver (PMID 26296324)
- vanillin inhibits the reaction [potassium bromate results in increased leukocyte chemotaxis involved in inflammatory response], in Liver (PMID 26296324)
- potassium bromate results in increased lipid catabolic process, in Kidney (PMID 27074584)
- vanillin inhibits the reaction [potassium bromate results in increased lipid catabolic process], in Kidney (PMID 27074584)
- potassium bromate results in increased lipid oxidation, in Liver (PMID 26296324)
- [potassium bromate results in increased lipid oxidation] which results in increased abundance of Malondialdehyde, in Liver (PMID 26296324)
- vanillin inhibits the reaction [potassium bromate results in increased lipid oxidation], in Liver (PMID 26296324)
- vanillin inhibits the reaction [[potassium bromate results in increased lipid oxidation] which results in increased abundance of Malondialdehyde], in Liver (PMID 26296324)
- Acetylcysteine inhibits the reaction [potassium bromate affects meiotic cell cycle process], in Fetus, Oocytes (PMID 36464114)
- potassium bromate affects meiotic cell cycle process, in Fetus, Oocytes (PMID 36464114)
- potassium bromate results in increased positive regulation of glutathione peroxidase activity, in Liver (PMID 26296324)
- vanillin inhibits the reaction [potassium bromate results in increased positive regulation of glutathione peroxidase activity], in Liver (PMID 26296324)
- potassium bromate results in increased positive regulation of superoxide dismutase activity, in Liver (PMID 26296324)
- vanillin inhibits the reaction [potassium bromate results in increased positive regulation of superoxide dismutase activity], in Liver (PMID 26296324)
- potassium bromate results in increased protein oxidation, in Liver (PMID 26296324)
- potassium bromate results in increased protein oxidation, in Kidney (PMID 27074584)
- vanillin inhibits the reaction [potassium bromate results in increased protein oxidation], in Liver (PMID 26296324)
- vanillin inhibits the reaction [potassium bromate results in increased protein oxidation], in Kidney (PMID 27074584)
- bisphenol A promotes the reaction [[XRCC6 gene mutant form results in increased susceptibility to potassium bromate] which results in increased reactive oxygen species biosynthetic process], in Embryo, Mammalian, Fibroblasts (PMID 25693136)
- [XRCC6 gene mutant form results in increased susceptibility to potassium bromate] which results in increased reactive oxygen species biosynthetic process, in Embryo, Mammalian, Fibroblasts (PMID 25693136)
- potassium bromate results in increased superoxide anion generation, in Kidney (PMID 27074584)
- vanillin inhibits the reaction [potassium bromate results in increased superoxide anion generation], in Kidney (PMID 27074584)
- potassium bromate results in decreased urate biosynthetic process, in Kidney (PMID 27074584)
- potassium bromate affects urate metabolic process, in Plasma (PMID 27074584)
- potassium bromate affects urate metabolic process, in Urine (PMID 27074584)
- vanillin inhibits the reaction [potassium bromate affects urate metabolic process], in Urine (PMID 27074584)
- vanillin inhibits the reaction [potassium bromate affects urate metabolic process], in Plasma (PMID 27074584)
